Adenosylcobalamin biosynthesis in Clostridium botulinum (strain Langeland / NCTC 10281 / Type F)

Class: Cofactor biosynthesis

Member: Cobyric acid synthase, gene cobQ (CLI_1000), UniProt A7GBV6
  Function: Catalyzes amidations at positions B, D, E, and G on adenosylcobyrinic A,C-diamide. NH(2) groups are provided by glutamine, and one molecule of ATP is hydrogenolyzed for each amidation.
  Evidence for the pathway: by sequence model

Sub-pathway: cob(II)yrinate a,c-diamide from sirohydrochlorin (anaerobic route)
Step 6 of 10: Cobalt-precorrin-5B C(1)-methyltransferase, gene cbiD (CLI_1023), UniProt A7GBX9, EC 2.1.1.195
  Co-precorrin-5B + S-adenosyl-L-methionine = Co-precorrin-6A + S-adenosyl-L-homocysteine [RHEA:26285]
  Evidence for the pathway: by sequence model

Sub-pathway: adenosylcobalamin from cob(II)yrinate a,c-diamide
Step 7 of 7: Adenosylcobinamide-GDP ribazoletransferase, gene cobS (CLI_0902), UniProt A7GBL1, EC 2.7.8.26
  alpha-ribazole + adenosylcob(III)inamide-GDP = adenosylcob(III)alamin + GMP + H(+) [RHEA:16049]
  alpha-ribazole 5'-phosphate + adenosylcob(III)inamide-GDP = adenosylcob(III)alamin 5'-phosphate + GMP + H(+) [RHEA:23560]
  Cofactors: Mg(2+)
  Location: Cell membrane; Multi-pass membrane protein
  Evidence for the pathway: by sequence model
